Organism: Escherichia coli O17:K52:H18 (strain UMN026 / ExPEC)

Member: 3-phenylpropionate-dihydrodiol/cinnamic acid-dihydrodiol dehydrogenase, gene hcaB (ECUMN_2861), UniProt B7N6C8, EC 1.3.1.87
  3-(cis-5,6-dihydroxycyclohexa-1,3-dien-1-yl)propanoate + NAD(+) = 3-(2,3-dihydroxyphenyl)propanoate + NADH + H(+) [RHEA:25062]
  (2E)-3-(cis-5,6-dihydroxycyclohexa-1,3-dien-1-yl)prop-2-enoate + NAD(+) = (2E)-3-(2,3-dihydroxyphenyl)prop-2-enoate + NADH + H(+) [RHEA:25066]
  Function: Converts 3-phenylpropionate-dihydrodiol (PP-dihydrodiol) and cinnamic acid-dihydrodiol (CI-dihydrodiol) into 3-(2,3-dihydroxylphenyl)propanoic acid (DHPP) and 2,3-dihydroxicinnamic acid (DHCI), respectively.
  Evidence for the pathway: by sequence model
Member: 3-phenylpropionate/cinnamic acid dioxygenase ferredoxin--NAD(+) reductase component, gene hcaD (ECUMN_2862), UniProt B7N6C9, EC 1.18.1.3
  2 reduced [2Fe-2S]-[ferredoxin] + NAD(+) + H(+) = 2 oxidized [2Fe-2S]-[ferredoxin] + NADH [RHEA:16521]
  Cofactors: FAD
  Evidence for the pathway: by sequence model
Member: 3-phenylpropionate/cinnamic acid dioxygenase subunit beta, gene hcaF (ECUMN_2859), UniProt B7N6C6, EC 1.14.12.19
  3-phenylpropanoate + NADH + O2 + H(+) = 3-(cis-5,6-dihydroxycyclohexa-1,3-dien-1-yl)propanoate + NAD(+) [RHEA:20357]
  (E)-cinnamate + NADH + O2 + H(+) = (2E)-3-(cis-5,6-dihydroxycyclohexa-1,3-dien-1-yl)prop-2-enoate + NAD(+) [RHEA:25058]
  Evidence for the pathway: by sequence model
Member: 3-(3-hydroxy-phenyl)propionate/3-hydroxycinnamic acid hydroxylase, gene mhpA (ECUMN_0390), UniProt B7N8Q4, EC 1.14.13.127
  3-(3-hydroxyphenyl)propanoate + NADH + O2 + H(+) = 3-(2,3-dihydroxyphenyl)propanoate + NAD(+) + H2O [RHEA:24785]
  (2E)-3-(3-hydroxyphenyl)prop-2-enoate + NADH + O2 + H(+) = (2E)-3-(2,3-dihydroxyphenyl)prop-2-enoate + NAD(+) + H2O [RHEA:27846]
  Cofactors: FAD
  Function: Catalyzes the insertion of one atom of molecular oxygen into position 2 of the phenyl ring of 3-(3-hydroxyphenyl)propionate (3-HPP) and hydroxycinnamic acid (3HCI).
  Evidence for the pathway: by sequence model
Member: 2,3-dihydroxyphenylpropionate/2,3-dihydroxicinnamic acid 1,2-dioxygenase, gene mhpB (ECUMN_0391), UniProt B7N8Q5, EC 1.13.11.16
  3-(2,3-dihydroxyphenyl)propanoate + O2 = (2Z,4E)-2-hydroxy-6-oxonona-2,4-dienedioate + H(+) [RHEA:23840]
  (2E)-3-(2,3-dihydroxyphenyl)prop-2-enoate + O2 = (2Z,4E,7E)-2-hydroxy-6-oxonona-2,4,7-trienedioate + H(+) [RHEA:25054]
  Cofactors: Fe(2+)
  Function: Catalyzes the non-heme iron(II)-dependent oxidative cleavage of 2,3-dihydroxyphenylpropionic acid and 2,3-dihydroxicinnamic acid into 2-hydroxy-6-ketononadienedioate and 2-hydroxy-6-ketononatrienedioate, respectively.
  Evidence for the pathway: by sequence model
Member: 2-hydroxy-6-oxononadienedioate/2-hydroxy-6-oxononatrienedioate hydrolase, gene mhpC (ECUMN_0392), UniProt B7N8Q6, EC 3.7.1.14
  (2Z,4E)-2-hydroxy-6-oxonona-2,4-dienedioate + H2O = (2Z)-2-hydroxypenta-2,4-dienoate + succinate + H(+) [RHEA:34187]
  (2Z,4E,7E)-2-hydroxy-6-oxonona-2,4,7-trienedioate + H2O = (2Z)-2-hydroxypenta-2,4-dienoate + fumarate + H(+) [RHEA:34191]
  Evidence for the pathway: by sequence model
Member: 2-keto-4-pentenoate hydratase, gene mhpD (ECUMN_0393), UniProt B7N8Q7, EC 4.2.1.80
  (S)-4-hydroxy-2-oxopentanoate = (2Z)-2-hydroxypenta-2,4-dienoate + H2O [RHEA:22580]
  Cofactors: a divalent metal cation
  Evidence for the pathway: by sequence model
Member: 4-hydroxy-2-oxovalerate aldolase, gene mhpE (ECUMN_0395), UniProt B7N8Q9, EC 4.1.3.39
  (S)-4-hydroxy-2-oxopentanoate = acetaldehyde + pyruvate [RHEA:22624]
  Function: Catalyzes the retro-aldol cleavage of 4-hydroxy-2-oxopentanoate to pyruvate and acetaldehyde. Is involved in the meta-cleavage pathway for the degradation of aromatic compounds.
  Evidence for the pathway: by sequence model
Member: Acetaldehyde dehydrogenase, gene mhpF (ECUMN_0394), UniProt B7N8Q8, EC 1.2.1.10
  acetaldehyde + NAD(+) + CoA = acetyl-CoA + NADH + H(+) [RHEA:23288]
  Function: Catalyzes the conversion of acetaldehyde to acetyl-CoA, using NAD(+) and coenzyme A. Is the final enzyme in the meta-cleavage pathway for the degradation of aromatic compounds.
  Evidence for the pathway: by sequence model

Pathway: 3-phenylpropanoate degradation (aromatic compound metabolism) in Escherichia coli O17:K52:H18 (strain UMN026 / ExPEC).
